NR3C2 (Homo sapiens): relations recorded in Comparative Toxicogenomics Database
Gene-to-gene relations here were derived automatically, often by joining two papers through a shared chemical. They need not mean that one gene acts on the other.

NR3C2 catalyses a step that precedes the step catalysed by ABCB1 [PMID 16566900, 22464980]; AGT [PMID 16566900, 22100847, 28235592]; IFNB1 [PMID 16566900, 23507702]; IGF2 [PMID 16566900, 23507702]; NPPA [PMID 2434734, 2931268, 16566900]; POMC [PMID 1321309, 11082157, 15019247, 16566900, 21466817, 22100847].
NR3C2 changes the state of AR [PMID 11956172, 12676605, 16566900]; CSF2 [PMID 10460758, 16566900]; CXCL8 [PMID 16566900, 29935159]; EP300 [PMID 24632381, 29751399]; ESR1 [PMID 12676605, 16566900]; HSD11B2 [PMID 16566900, 22273746]; HSD3B1 [PMID 16566900, 25526675]; IFNG [PMID 15663561, 16566900]; IL10 [PMID 16566900, 29777833]; IL2 [PMID 16566900, 29777833]; IL5 [PMID 15663561, 16566900]; IL6 [PMID 16255036, 16566900]; KLK1 [PMID 7473517, 16566900]; LYZ [PMID 28625800, 29751399]; NFE2L2 [PMID 24632381, 29751399]; NR3C1 [PMID 11956172, 15362971, 15705660, 15761029, 15883974, 16566900 and 3 more]; SERPINB1 [PMID 16566900, 25447644]; TNF [PMID 16566900, 29777833].
NR3C2 controls expression of DHRS3 [PMID 23275455]; FBXO32 [PMID 23275455]; GRIA1 [PMID 23275455]; POMC [PMID 16566900].
NR3C2 controls production of cortisol [PMID 16566900].
NR3C2 has its expression controlled by NOG [PMID 27188386].
NR3C2 has its state changed by AGT [PMID 6257467, 7588239, 8423551, 8583479, 8952583, 15362971 and 12 more]; AGTR1 [PMID 15362971, 15761029, 17105867, 22074142, 22798426, 25204689]; AKR1C3 [PMID 16263811, 17105867, 19010312, 20036328]; ALB [PMID 1825077, 15362971, 15761029, 17105867, 22074142, 22798426 and 1 more]; ALPP [PMID 1495895, 17105867]; AR [PMID 17105867, 22107839]; CGA [PMID 17105867, 21737371, 22451503]; CGB3 [PMID 2544411, 7589908, 7655650, 8263139, 11559018, 12207160 and 6 more]; CGB5 [PMID 2544411, 7589908, 7655650, 8263139, 11559018, 12207160 and 6 more]; CGB8 [PMID 2544411, 7589908, 7655650, 8263139, 11559018, 12207160 and 6 more]; CYP11B1 [PMID 16054388, 16061183]; CYP11B2 [PMID 12525251, 12783697, 15362971, 15731365, 15761029, 16043663 and 8 more]; CYP17A1 [PMID 17105867, 21427057, 34536543]; CYP19A1 [PMID 16949385, 17105867]; FSHB [PMID 7655650, 8263139, 17105867, 22451503]; HSD17B3 [PMID 17071532, 17105867, 17158782]; HSD3B1 [PMID 16054388, 17105867]; LHB [PMID 2667955, 6430271, 7589908, 8263139, 11466222, 17105867 and 3 more]; MAPK14 [PMID 14592955, 15362971, 15761029, 17105867, 22074142, 22798426 and 1 more]; MTNR1B [PMID 17105867, 20207350]; NPPB [PMID 15362971, 15761029, 16333235, 17105867, 20339970, 22074142 and 2 more]; POMC [PMID 2551692, 2831029, 3015796, 15362971, 15761029, 17105867 and 3 more]; PRL [PMID 956353, 2943108, 8977754, 9334596, 12650681, 17105867]; REN [PMID 15362971, 15761029, 17105867, 18679781, 22074142, 22798426 and 1 more].
NR3C2 is affected by 1,1,1-Trichloro-2-(o-chlorophenyl)-2-(p-chlorophenyl)ethane [PMID 29149346]; 11-deoxycortisol [PMID 15780662]; 17beta-estradiol [PMID 23275455]; 17beta-hydroxy-17-methylestra-4,9,11-trien-3-one [PMID 17105867]; 17beta-hydroxy-5alpha-androstan-3-one [PMID 17105867]; 2,2',5,5'-tetrachlorobiphenyl [PMID 36804509]; 4,4'-sulfonyldiphenol [PMID 31601247]; 8-Br-cAMP [PMID 22079614, 23275455]; BKM120 [PMID 36139627]; Bisphenol B [PMID 30951782]; DDE [PMID 29149346]; DDT [PMID 29149346]; M2; N(alpha)-methyl-L-tryptophan [PMID 31054353]; N,N-diethyl-m-toluamide [PMID 27091632]; N-acetyl-L-cysteine [PMID 25617244]; acephate [PMID 29149346]; aflatoxin B1 [PMID 20106945, 27153756]; alachlor [PMID 29149346]; aldosterone [PMID 8798622, 15362971, 15780662, 15974890, 17596522, 20207834 and 5 more]; aristolochic acid A [PMID 33212167]; atrazine [PMID 29149346]; beclomethasone [PMID 15362971]; benzo[a]pyrene [PMID 20106945, 27901495, 30157460]; betamethasone [PMID 15362971].
NR3C2 is affected by bifenthrin [PMID 29149346]; bisphenol A [PMID 30951782, 31601247]; budesonide [PMID 15362971]; carbamazepine [PMID 17112801]; cobalt dichloride [PMID 19320972]; corticosterone; cortisol [PMID 15199296, 15362971, 15780662]; cortisone [PMID 15780662]; crocidolite asbestos [PMID 25351596]; cyclosporin A [PMID 20106945]; cypermethrin [PMID 29149346]; dexamethasone [PMID 15362971, 19022236, 23275455, 36790081]; dimethoate [PMID 29149346]; dorsomorphin [PMID 27188386]; doxorubicin [PMID 29803840]; fenvalerate [PMID 29149346]; fipronil [PMID 27091632, 29149346]; fludrocortisone; flumethasone [PMID 15362971]; fulvestrant [PMID 31601247]; medroxyprogesterone acetate [PMID 23275455]; methoxychlor [PMID 29149346]; methylarsonous acid [PMID 23487506]; mometasone furoate; nickel atom [PMID 24768652, 25583101].
NR3C2 is affected by paracetamol [PMID 26690555, 33387578]; permethrin [PMID 29149346]; pesticide [PMID 29248852]; phenylmercury acetate [PMID 27188386]; potassium chromate [PMID 22714537]; prednisolone [PMID 15362971]; prednylidene [PMID 15362971]; progesterone [PMID 15362971, 23275455]; rotenone [PMID 25617244]; silicon dioxide [PMID 25351596]; sodium arsenite [PMID 17173375, 29361514, 34032870]; sotorasib [PMID 36139627]; spironolactone [PMID 15780662, 22798426, 29149346]; sunitinib [PMID 31533062]; terbutylazine [PMID 29149346]; testosterone [PMID 17105867]; torcetrapib [PMID 25617244]; trametinib [PMID 36139627]; triamcinolone [PMID 15362971]; urethane [PMID 28818685]; valproic acid [PMID 24383497, 24935251, 25979313, 26272509, 27188386, 28001369 and 1 more]; vinclozolin; zineb [PMID 29149346].
NR3C2 is in a complex with TSG101.